Candidate Homo sapiens genes, from OCR of the figure and alias matching: NLRP1, NLRP3, AIM2, NLRC4, IL10, GSDMD

Caption: A schematic diagram illustrating the canonical and non-canonical inflammasome signaling pathways in the brain during chronic cerebral hypoperfusion. In the canonical inflammasome pathway, two signals – priming and activation are involved. The first signal is the priming step whereby endogenous extracellular ligands (DAMPs) are able to bind onto its respective pattern recognition receptors (i.e. TLR, RAGE, IFN-γR, IL-1R) on neighbouring cells, activating several downstream regulatory pathways (i.e. NF-κB, MAPK, P53 and JAK-STAT), leading to increased gene expression of inflammasome components (i.e. receptors, adaptor and effector proteins) and both precursor IL-1β and IL-18 in the cytosol. Following priming, a second signal is required to activate the inflammasome receptor(s) to form a macromolecular platform that recruits the adaptor protein (i.e. ASC) and effector proteins (i.e. total caspase-1 and -8) to form a multi-protein complex termed an inflammasome. In the inflammasome complex, total caspase-1 and -8 undergo proximity-induced activation to form active cleaved caspase-1 and -8 that initiates several catalytic functions. First, cleaved caspase-1 and -8 induces mature cytokine production by cleaving precursors IL-1β and IL-18 into active mature IL-1β and IL-18 proinflammatory cytokines. Second, cleaved caspase-1 and -8 are able to initiate an inflammatory form of cell death by cleaving GSDMD-FL into GSDMD-NT. As more GSDMD-NTs are produced in the cytosol, these fragments self-oligomerize onto the plasma membrane to form a pore to facilitate the influx of water molecules to induce a lytic form of cell death known as pyroptosis. Third, cleaved caspase-1 and -8 can trigger apoptosis by cleaving total caspase-3 into active cleaved caspase-3. Moreover, active cleaved caspase-3 can also initiate another form of cell death known as secondary necrosis by cleaving GSDME-FL into GSDME-NT. Similar to GSDMD-NT, GSDME-NT can self-oligomerize to form pores on the plasma membrane; in addition to forming pores on the mitochondrial membrane, which results in cytochrome c release, further exacerbating apoptosis. In the non-canonical inflammasome pathway, total caspase-11 can be activated by binding to an endogenous ligand (i.e. OxPAPC) that allows oligomerization of total caspase-11. Such oligomerization initiates the proximity-induced activation of total caspase-11 to form active cleaved caspase-11. The non-canonical effector protein, cleaved caspase-11, can also directly cleave GSDMD-FL into GSDMD-NT to cause pore formation. It has been shown that K+ efflux resulting from pore formation can serve as an activation signal for canonical NLRP3 receptor activation, indicating cross-talk between the canonical and non-canonical inflammasome signalling pathways. Abbreviations: DAMPs, damage associated molecular patterns; HMGB1, high mobility group box protein 1; IL, interleukin; IFN, interferon; TLR, toll-like receptor; RAGE, receptor for advanced glycation end products; NF-κB, nuclear factor kappa-light-chain enhancer of activated B cells; MAPK, mitogen activated protein kinase; JAK/STAT, janus kinase-signal transducer and activator of transcription; Pre, precursor; GSDMD, gasdermin D; GSDME, gasdermin E
Paper: The role of inflammasomes in vascular cognitive impairment. Luting Poh, et al. Mol Neurodegener. 2022;17:4. PMC8744307, F2
Pathway figure: Inflammasomes in vascular cognitive impairment
